Candidate Homo sapiens genes, from OCR of the figure and alias matching: SHH, F9, TAS2R38, PTCH1, RET, CCDC6, GLI1

Caption: Schematic representation of maturation of the alveolar acinus.Notes: During early embryonic lung development (upper panel) endodermal shh [2] signals to the mesodermal Wnt/Ptc/gli pathway [3–7]. maturation of the interstitium is driven by alveolar fluid distension [1], which upregulates the PthrP signaling pathway between the endoderm and mesoderm [8–16], down-regulating the Wnt pathway by inhibiting gli [12] and upregulating PPaRy [13] and aDRP [14]. Differentiation of the lipofibroblast stimulates differentiation of alveolar type ii cell surfactant synthesis [15] and inhibition of shh [16] expression.
Paper: What We Talk About When We Talk About Evolution. John S. Torday. Cell Commun Insights. 2015;7:1-15. PMC4685728, F1
Pathway figure: Schematic representation of maturation of the alveolar acinus.Notes: During early embryonic lung development (upper panel) endodermal shh  signals to the mesodermal Wnt/Ptc/gli pathway [3–7]
